# T-box(Leu) - Staphylococcaceae

Organism: Staphylococcaceae
Source: RegPrecise 3
Regulator type: RNA regulatory element
Genomes: Staphylococcus aureus subsp. aureus N315 (1 genes); Staphylococcus epidermidis ATCC 12228 (1 genes); Staphylococcus haemolyticus JCSC1435 (1 genes); Staphylococcus saprophyticus subsp. saprophyticus ATCC 15305 (1 genes); Staphylococcus carnosus subsp. carnosus TM300 (2 genes); Macrococcus caseolyticus JCSC5402 (1 genes); Staphylococcus capitis SK14 (1 genes)

Regulated gene orthologs, most conserved first:
- leuS (Leucyl-tRNA synthetase (EC 6.1.1.4)): 7 of 7 genomes (SA1579, SE1431, SH1163, SSP1006, Sca_1365, MCCL_1435, STACA0001_0652)

Biological process: Amino acid metabolism
Effector: Leu-tRNA
Regulator family: RF00230
